Transcription factor: GTF2I (general transcription factor IIi)
Species: Homo sapiens
Database: CollecTRI
Content: signed transcription factor to target gene interactions collected from curated and text-mined resources

Activated targets (4):
- FOS (Fos proto-oncogene, AP-1 transcription factor subunit): ExTRI, SIGNOR; PMID 10082538, 11313464, 11934902, 12082086, 16611241, 19097122, 9584171
- GSC (goosecoid homeobox): ExTRI, SIGNOR; PMID 16055724, 16611241
- HSPA5 (heat shock protein family A (Hsp70) member 5): ExTRI, SIGNOR, TRRUST; PMID 15664986, 19097122, 21503958
- SIRT1 (sirtuin 1): ExTRI, TRRUST; PMID 21407215

Targets with no sign in the literature, counted as activated by default (19):
- GTF2I (general transcription factor IIi): ExTRI; PMID 15941713, 16055724
- HPS4 (HPS4 biogenesis of lysosomal organelles complex 3 subunit 2): ExTRI; PMID 15677713
- ITSN1 (intersectin 1): ExTRI; PMID 9671454
- DNAAF4 (dynein axonemal assembly factor 4): ExTRI, TRRUST; PMID 18445785
- BTK (Bruton tyrosine kinase): ExTRI; PMID 10373551
- POLR2F (RNA polymerase II, I and III subunit F): ExTRI; PMID 24875474
- TGFB1 (transforming growth factor beta 1): ExTRI; PMID 16055724
- CCND3 (cyclin D3): ExTRI; PMID 16055503
- KDR (kinase insert domain receptor): ExTRI; PMID 15941713, 9915861
- E2F2 (E2F transcription factor 2): ExTRI, NTNU curated; PMID 16055503
- AKAP12 (A-kinase anchoring protein 12): ExTRI; PMID 20568114
- CCND1 (cyclin D1): ExTRI; PMID 16314517
- CISH (cytokine inducible SH2 containing protein): ExTRI; PMID 22970219
- CD44 (CD44 molecule (IN blood group)): ExTRI; PMID 15677713
- SRC (SRC proto-oncogene, non-receptor tyrosine kinase): ExTRI; PMID 20568114
- UCN (urocortin): ExTRI; PMID 15677713
- HBB (hemoglobin subunit beta): ExTRI; PMID 12582249, 16943425, 17970752
- SMARCA4 (SWI/SNF related BAF chromatin remodeling complex subunit ATPase 4): ExTRI; PMID 10082538
- CCND2 (cyclin D2): ExTRI; PMID 16055503
